# CENP-A nucleosome complex
Organism: Homo sapiens
Complex Portal accession: CPX-5647
Assembly: Heterooctamer

Replaces conventional H3 in the nucleosome core of centromeric chromatin at the inner plate of the kinetochore. May serve as an epigenetic mark that propagates centromere identity through replication and cell division. Required for recruitment and assembly of kinetochore proteins, and as a consequence required for progress through mitosis, chromosome segregation and cytokinesis

Properties: In the human CENP-A nucleosome, the DNA is wrapped around the histone octamer, consisting of two each of histones H2A, H2B, H4 and CENP-A, in a left-handed orientation.

Gene Ontology: CENP-A containing nucleosome (GO:0043505); protein localization to CENP-A containing chromatin (GO:0061644)

Components:
1. double-stranded DNA fragment (CHEBI:75909), 1 copy
2. H2AC4 (Histone H2A type 1-B/E, UniProt P04908), 2 copies
3. H2BC11 (Histone H2B type 1-J, UniProt P06899), 2 copies
4. CENPA (Histone H3-like centromeric protein A, UniProt P49450), 2 copies
5. H4C1 (Histone H4, UniProt P62805), 2 copies

Evidence: physical interaction evidence used in manual assertion (ECO:0000353); wwpdb:3an2
References: PMID 18097444, PMID 23324462